Organism: Arabidopsis thaliana
Category: Metabolite Pathway / Metabolic

## Description
Gibberellins (GAs) are a large class of tetracyclic diterpenoid plant hormones that regulate numerous growth and developmental processes, such as seed germination, organ elongation, and flowering induction. All known gibberellins share an ent-gibberellane skeleton and follow the same synthesis pathway. Biosynthesis begins in the plasmids via the terpenoid pathway and finishes in the endoplasmic reticulum and cytosol where they undergo modification until a biologically-active form is reached (GA1, GA3, GA4, or GA7). Gibberellin biosynthesis via early C-13 hydroxylation occurs in the cytosol and converts the inactive GA12 to the active GA1. First, the predicted enzyme gibberellin 13-hydroxylase (coloured orange in the image) is theorized to catalyze the conversion of gibberellin A12 into gibberellin A53. Second, gibberellin 20-oxidase catalyzes the conversion of gibberellin A53 into gibberellin A44 open lactone, requiring Fe2+ and L-ascorbate as cofactors. The main fate of gibberellin A44 open lactone is conversion into gibberellin A19 which is catalyzed by the not yet elucidated enzyme gibberellin-44 dioxygenase, requiring Fe3+ as a cofactor. The secondary fate of gibberellin A44 open lactone is conversion into gibberellin A38 which is catalyzed by gibberellin 3-oxidase, requiring Fe2+ and L-ascorbate as cofactors. The main fate of gibberellin A19 is conversion into gibberellin A20 and its secondary fate is conversion into gibberellin A17. These reactions' enzymes have not yet been elucidated and are referred to as simply gibberellin oxidase for reference purposes. Last, gibberellin 3-oxidase converts gibberellin A20 into the active gibberellin A1. It requires Fe2+ and L-ascorbate as cofactors.

## Steps
1. Oxygen + gibberellin A12 + Oxoglutaric acid => Succinic acid + Carbon dioxide + Gibberellin A53; catalysed by gibberellin 13-hydroxylase (?); EC 1.14.11.-; in Cytosol
2. Oxygen + Oxoglutaric acid + Gibberellin A53 => Succinic acid + Carbon dioxide + gibberellin A44 open lactone; catalysed by gibberellin 20-oxidase (GA20OX1); in Cytosol
3. Oxygen + Oxoglutaric acid + Hydrogen Ion + gibberellin A44 open lactone => Succinic acid + Carbon dioxide + Gibberellin A38 + Water; catalysed by gibberellin 3-oxidase (GA3OX1); in Cytosol
4. Oxygen + Oxoglutaric acid + gibberellin A44 open lactone => Carbon dioxide + Succinic acid + Gibberellin A19 + Water; catalysed by gibberellin-44 dioxygenase (?); EC 1.14.11.12; in Cytosol
5. Oxygen + Oxoglutaric acid + Gibberellin A19 => Gibberellin A17 + Hydrogen Ion + Carbon dioxide + Succinic acid; catalysed by gibberellin oxidase (?); in Cytosol
6. Oxygen + Oxoglutaric acid + Gibberellin A19 => gibberellin A20 + Hydrogen Ion + 2 Carbon dioxide + Succinic acid; catalysed by gibberellin oxidase (?); in Cytosol
7. Oxygen + gibberellin A20 + Oxoglutaric acid => gibberellin A1 + Succinic acid + Carbon dioxide; catalysed by gibberellin 3-oxidase (GA3OX1); EC 1.4.11.15; in Cytosol

## Linked pathways
Gibberellin A12 Biosynthesis (SMP0012068) via gibberellin A12

## Proteins
gibberellin 13-hydroxylase (?, Z0Z000); gibberellin oxidase (?, Z0Z000); gibberellin-44 dioxygenase (?, Z0Z000); gibberellin 3-oxidase (GA3OX1, Q39103); gibberellin 20-oxidase (GA20OX1, Q39110)

## Metabolites
Carbon dioxide; Gibberellin A17; Gibberellin A19; Gibberellin A38; Gibberellin A53; Hydrogen Ion; Oxoglutaric acid; Oxygen; Succinic acid; Water; gibberellin A1; gibberellin A12; gibberellin A20; gibberellin A44 open lactone

## References
PMID 18173378, PMID 7630935, PMID 7604047, PMID 15923331, PMID 16460513, PMID 17277098, PMID 7756830

Pathway: Gibberellin Biosynthesis II (Early C-13 Hydroxylation) (SMP0012070, PW012932)